Organism: Mus musculus
Source: MouseCyc (gene list; steps from MetaCyc)

Reactions in order:
1. glycine + a tetrahydrofolate + NAD+ => a 5,10-methylenetetrahydrofolate + ammonium + CO2 + NADH (EC 1.4.1.27)
   follows step 4
2. a 5,10-methylenetetrahydrofolate + H+ + NADH => a 5-methyltetrahydrofolate + NAD+ (EC 1.5.1.20)
   follows step 8
3. a 5,10-methylenetetrahydrofolate + 2 reduced ferredoxin [iron-sulfur] cluster + 2 H+ => a 5-methyltetrahydrofolate + 2 oxidized ferredoxin [iron-sulfur] cluster (EC 1.5.7.1)
   follows step 8
4. H+ + dimethyl sulfide + a 5-methyltetrahydrofolate => a tetrahydrofolate + trimethyl sulfonium (EC 2.1.1.19)
   follows step 2
5. L-homocysteine + a 5-methyltetrahydrofolate => L-methionine + a tetrahydrofolate (EC 2.1.1.13)
   follows step 3, 2
6. a tetrahydrofolate + ATP + formate <=> an N10-formyltetrahydrofolate + ADP + phosphate (EC 6.3.4.3)
   follows step 4
7. an N10-formyltetrahydrofolate + H2O => a tetrahydrofolate + formate + H+ (EC 3.5.1.10)
8. L-serine + a tetrahydrofolate <=> glycine + a 5,10-methylenetetrahydrofolate + H2O (EC 2.1.2.1)
   follows step 4
9. a 5,10-methylenetetrahydrofolate + NAD+ => a 5,10-methenyltetrahydrofolate + NADH (EC 1.5.1.15)
10. a 5,10-methylenetetrahydrofolate + NADP+ <=> a 5,10-methenyltetrahydrofolate + NADPH (EC 1.5.1.5)
   follows step 8
11. a (6S)-5-formyltetrahydrofolate + ATP => a 5,10-methenyltetrahydrofolate + ADP + phosphate (EC 6.3.3.2)
   follows step 9
12. an N10-formyltetrahydrofolate + H+ <=> a 5,10-methenyltetrahydrofolate + H2O (EC 3.5.4.9)
   follows step 6

Genes (11): Shmt2, Shmt1, Mthfd1, Mthfd1l, Mthfd2l, Gldc, Mtr, Mthfr, Mthfd2, Mthfsd, Mthfs

Pathway name: folate transformations

Identifier: PWY-2201
Pathway class: Folate Transformations
Expected taxonomic range: Eukaryota; Bacteria; Archaea
References: PMID 3828323, 11889483, 3266075, 13906633, 5954363, 11001804, 10833329, 2736319, 14645276, 1247496, 12123819, 10215859, 405403

Summary (from the reference record of this pathway):
Please note: to see this pathway properly, please click the "More Detail" button until the compound structures show up.

The various folate coenzymes are essential cofactors that facilitate the transfer of one-carbon units from donor molecules into important biosynthetic pathways leading to methionine, purine, and pyrimidine biosynthesis. They also mediate the interconversion of serine and glycine (EC 2.1.2.1, glycine hydroxymethyltransferase), and play a role in histidine catabolism [PMID 11001804].

Tetrahydrofolate (tetrahydropteroylmonoglutamate, H4PteGlu1, THF), is merely the parent structure of this large family of coenzymes. The folate coenzymes differ in the oxidation state of the pteridine ring, the character of the one-carbon substituent at the N5 and N10 positions, and the number of glutamic acid moieties conjugated one to another via a series of γ-glutamyl links to form an oligo-γ-glutamyl tail (see the pathway glutamate removal from folates for more information on this subject). There are numerous enzymes that convert the folates from one form to another, and the important ones are included in this pathway.

Important folate coenzymes include the mono- and polyglutamylated forms of tetrahydrofolate (H4PteGlun), N5-formyl tetrahydrofolate (5-formyl-H4PteGlun), N10-formyl tetrahydrofolate (10-formyl-H4PteGlun), 5,10-methenyl-tetrahydrofolate (5,10-methenyl-H4PteGlun), 5,10-methylene-tetrahydrofolate (5,10-methylene-H4PteGlun), and 5-methyl-tetrahydrofolate (5-methyl-H4PteGlun).

Folate cofactors are particularly important in the methylotrophs - the bacteria that can utilize C1 (single carbon)compounds as their sole carbon and energy source. In the methylotroph Methylobacterium extorquens AM1, formaldehyde that enters the cytoplasm condenses with one of the two pterin cofactors, tetrahydrofolate or tetrahydromethanopterin (H4MPT), and forms the respective methylene derivative (see the pathway formate reduction to 5,10-methylenetetrahydrofolate).

The reaction of formaledehyde with THF is spontaneous [PMID 5954363, 14645276], and produces 5,10-methylene-THF, which can be metabolized in two ways: it can enter the serine cycle (see formaldehyde assimilation I (serine pathway)), where the carbon is used for biosysnthesis, or it may be oxidized via 5,10-methenyl-THF to 10-formyl-THF. 10-formyl-THF can be eventually converted back to THF, releasing formate which is oxidized to CO2 (see formate oxidation to CO2) [PMID 11889483, 10215859, 12123819]. This route is completely reversible, and can flow in both directions; as described above it catalyzes the oxidation of formaldehyde to formate. However, in the other direction, it catalyzes the conversion of formate (which accumulates through the pathway formaldehyde oxidation V (H4MPT pathway)) to methylene-tetrahydrofolate, which feeds the serine cycle, a formaldehyde assimilation cycle (formaldehyde assimilation I (serine pathway)).

Vertebrates are not able to synthesize folates, and are completely dependent on folates in their diet. Dietary folates exist mainly as poly and mono-glutamylated 5-methyl-THF and formyl-THF [PMID 405403]. Polyglutamyl folates in food are hydrolyzed to folylmonoglutamates by EC 3.4.19.9, γ-glutamyl hydrolase), and metabolized within the enterocyte into 5-methyl-H4PteGlu1. This monoglutamyl folate is the main form of the vitamin in the plasma [PMID 13906633, 2736319], and is transported to peripheral tissues. In the tissues it is demethylated by vitamin B12-dependent EC 2.1.1.13, methionine synthase, to monoglutamyl tetrahydrofolate (H4PteGlu1). This H4PteGlu1 form is the preferred substrate of EC 6.3.2.17, tetrahydrofolate synthase, which conjugates glutamate moieties to generate oligo-γ-glutamyl H4PteGlu. The predominant product of this reaction is the hexaglutamyl-HPteGlu form [PMID 3828323]. The conversion of 5- methyl-H44PteGlu1 into H44PteGlu1 by vitamin B12- dependent methionine synthase is thus responsible for the conversion of extracellular 5-methyl-H4PteGlu1 from dietary sources into the form that can be used in the biosynthetic pathways [PMID 3266075].

In erythrocites folate is largely present in the forms of 5- methyl-H44PteGlun and formyl-H44PteGlun, mostly containing five or six glutamate residues [PMID 10833329, 1247496]. However, the active forms of folate required for nucleotide synthesis are 10-formyl-H4PteGlun and 5,10-methylene-H4PteGlun. 5,10-methylene-H4PteGlun is also required by EC 1.5.1.20, methylenetetrahydrofolate reductase [NAD(P)H], in the biosynthesis of methionine. Thus, 5,10-methylene-H4PteGlun is at the branch point of three important pathways [PMID 3266075].
